Pathway figure: Prediction of CIAPIN1 (Cytokine-Induced Apoptosis Inhibitor 1) Signaling Pathway and Its Role in Cholangiocarcinoma Metastasis
Paper: Prediction of CIAPIN1 (Cytokine-Induced Apoptosis Inhibitor 1) Signaling Pathway and Its Role in Cholangiocarcinoma Metastasis. Son Dinh An Truong, et al. J Clin Med. 2022 Jul;11(13):3826. PMC9267148, F12
Possible Homo sapiens genes, matched automatically to the figure's text: SMAD4, TGFBR1, SMAD2, CIAPIN1, NOS1
Possible Mus musculus genes, matched automatically to the figure's text: Smad4, Tgfbr2, Tgfbr1, Smad2, Ciapin1, Nos1

Caption: Schematic representation of the predicted signaling pathway of how CIAPIN1 promotes the metastasis and chemoresistance of CCA. CIAPIN1 was predicted to activate SMAD2 signal transduction and involve in the TGF-β signaling pathway via NOS1. The result indicated an increase in migration and invasion, which lead to metastasis in CCA. CIAPIN1 interacted directly with doxorubicin, led to promote chemoresistance function in CCA cells. The molecules in red rectangles were demonstrated in the present study.
